Relations of Homo sapiens MIR23AHG in Comparative Toxicogenomics Database, through Pathway Commons

MIR23AHG is affected by acrylamide [PMID 32763439]; aristolochic acid A [PMID 33212167].